EFTUD2
Organism: Homo sapiens
Identifier: Q15029
Protein name: 116 kDa U5 small nuclear ribonucleoprotein component

Regulation collected from pathway and interaction resources:
- ATM (Serine-protein kinase ATM) acts on EFTUD2 [SPIKE; PMID 17525332]
- ATR (Serine/threonine-protein kinase ATR) acts on EFTUD2 [SPIKE; PMID 17478428]
- AR (Androgen receptor) regulates transcription of EFTUD2 [HTRIdb; PMID 20610535]
- Binding partners, no direction known: ARPC3 [HPRD, SPIKE; PMID 16169070]; CD2BP2 [HINT, IntAct, SPIKE; PMID 17353931, 33961781, 35271311, 17145710]; GOLM1 [HPRD, SPIKE; PMID 16169070]; IK [IntAct, Lit-BM-17; PMID 22365833]; MYC [HINT, IntAct, SPIKE; PMID 17314511, 17353931]; PRPF6 [HINT, IntAct, Lit-BM-17; PMID 10788320, 16723661, 33961781, 35271311, 27173435]; PRPF8 [HINT, IntAct, Lit-BM-17, SPIKE; PMID 16723661, 17317632, 26912367, 28076346, 28502770, 28781166, 29301961, 29360106, 29361316, 30315277, 30705154, 30728453, 30975767, 33007253, 33243851, 33509932, 33961781, 35271311, 35705093, 36867703, 37165190, 38467876, 38467877, 38658629, 38778104, 9774689, 25263594, 17145710]; SNRNP200 [HINT, IntAct, Lit-BM-17; PMID 16723661, 25849387, 30975767, 33961781, 35271311, 38658629, 38778104, 25263594]; SNRNP40 [HINT, IntAct, Lit-BM-17, SPIKE; PMID 16723661, 17353931, 33961781, 35271311, 9774689, 26186194, 17145710]; SNRPB [HINT, IntAct, SPIKE; PMID 17353931, 29301961, 29360106, 29361316, 33961781, 35271311, 35705093, 17145710]; TOP1 [HINT, SPIKE; PMID 15848144, 35271311, 17145710]; WBP4 [DOMINO, SPIKE; PMID 16055720]

Intercellular roles and location: intracellular